Transcription factor: PRDM14 (PR/SET domain 14)
Species: Homo sapiens
Database: TRRUST v2
Content: regulatory links found by sentence-based text mining and checked by hand

Activated targets (1):
- POU5F1 (POU class 5 homeobox 1): PMID 20953172
